Tetrahydrofolate interconversion in Staphylococcus aureus (strain MRSA252)

Class: One-carbon metabolism

Member: Formate--tetrahydrofolate ligase, gene fhs (SAR1810), UniProt Q6GFX6, EC 6.3.4.3
  (6S)-5,6,7,8-tetrahydrofolate + formate + ATP = (6R)-10-formyltetrahydrofolate + ADP + phosphate [RHEA:20221]
  Evidence for the pathway: by sequence model
Member: Bifunctional protein FolD, gene folD (SAR1037), UniProt Q6GI21, EC 1.5.1.5, 3.5.4.9
  (6R)-5,10-methylene-5,6,7,8-tetrahydrofolate + NADP(+) = (6R)-5,10-methenyltetrahydrofolate + NADPH [RHEA:22812]
  (6R)-5,10-methenyltetrahydrofolate + H2O = (6R)-10-formyltetrahydrofolate + H(+) [RHEA:23700]
  Evidence for the pathway: by sequence model
Member: Serine hydroxymethyltransferase, gene glyA (SAR2201), UniProt Q6GEW2, EC 2.1.2.1
  (6R)-5,10-methylene-5,6,7,8-tetrahydrofolate + glycine + H2O = (6S)-5,6,7,8-tetrahydrofolate + L-serine [RHEA:15481]
  Cofactors: pyridoxal 5'-phosphate
  Location: Cytoplasm
  Evidence for the pathway: by sequence model
